5beta-Pregnane-3,20-dione
KEGG compound C05479

Properties
* Formula: C21H32O2
* Exact mass: 316.2402
* Mol weight: 316.48

Reactions
* 5beta-Pregnane-3,20-dione + Acceptor <=> Progesterone + Reduced acceptor (R02215, EC 1.3.99.6)
* Progesterone + NADPH + H+ <=> 5beta-Pregnane-3,20-dione + NADP+ (R02219, EC 1.3.1.3, 1.3.99.6)
* Pregnanolone + NAD+ <=> 5beta-Pregnane-3,20-dione + NADH + H+ (R04845, EC 1.1.1.50)
* Pregnanolone + NADP+ <=> 5beta-Pregnane-3,20-dione + NADPH + H+ (R04846, EC 1.1.1.50)
* 3beta-Hydroxy-5beta-pregnane-20-one + NADP+ <=> 5beta-Pregnane-3,20-dione + NADPH + H+ (R06166, EC 1.1.1.277)

Pathways
* Steroid hormone biosynthesis (map00140)
* Metabolic pathways (map01100)

Classification
* Lipids > ST  Sterol lipids > ST02 Steroids > ST0203 C21 steroids (gluco/mineralocorticoids, progestogins) and derivatives

Cross-references
* CAS: 128-23-4
* PubChem: 7839
* ChEBI: 30154
* LIPIDMAPS: LMST02030146
* PDB-CCD: CI2[PDBj]
* J-GLOBAL: J6.569B
